Reactions with no subsystem in Acinetobacter baylyi ADP1 (part 2 of 2)
Subsystem of OptFlux repository model iAbaylyiV4, a genome-scale metabolic model of Acinetobacter baylyi ADP1. It holds 259 reactions and 176 genes.

- 2-methyl-cis-aconitate + h2o <-> methylisocitrate in the cytosol. methyl-cis-aconitic acid hydratase, encoded by acnD [ACIAD2755].
- acetyl-acp + malonyl-acp -> acetoacetyl-acp + acyl carrier protein + co2 in the cytosol. 3oxoacyl-acp synthase (c4:0), encoded by ACIAD_RS02645 [ACIAD0580] or ACIAD_RS04060 [ACIAD0879] or ACIAD_RS02660 [ACIAD0583] or ACIAD_RS09640 [ACIAD2101].
- acetoacetyl-acp + nadph -> nadp + 3-hydroxybutanoyl-acp in the cytosol. 3oxoacyl-acp reductase (c4:0), encoded by fabG [ACIAD0871].
- 3-hydroxybutanoyl-acp -> trans-but-2-enoyl-acp + h2o in the cytosol. 3hydroxyacyl-acp dehydratase (c4:0), encoded by fabZ [ACIAD1381].
- trans-but-2-enoyl-acp + nadh -> butanoyl-acp + nad in the cytosol. 2enoyl-acp reductase (c4:0), encoded by ACIAD_RS14075 [ACIAD3116].
- butanoyl-acp + malonyl-acp -> 3-oxoxyhexanoyl-acp + acyl carrier protein + co2 in the cytosol. 3oxoacyl-acp synthase (c6:0), encoded by ACIAD_RS02645 [ACIAD0580] or ACIAD_RS04060 [ACIAD0879] or ACIAD_RS02660 [ACIAD0583] or ACIAD_RS09640 [ACIAD2101].
- 3-oxoxyhexanoyl-acp + nadph -> 3-hydroxyhexanoyl-acp + nadp in the cytosol. 3oxoacyl-acp reductase (c6:0), encoded by fabG [ACIAD0871].
- 3-hydroxyhexanoyl-acp -> trans-hex-2-enoyl-acp + h2o in the cytosol. 3hydroxyacyl-acp dehydratase (c6:0), encoded by fabZ [ACIAD1381].
- trans-hex-2-enoyl-acp + nadh -> hexanoyl-acp + nad in the cytosol. 2enoyl-acp reductase (c6:0), encoded by ACIAD_RS14075 [ACIAD3116].
- hexanoyl-acp + malonyl-acp -> 3-oxooctanoyl-acp + acyl carrier protein + co2 in the cytosol. 3oxoacyl-acp synthase (c8:0), encoded by ACIAD_RS02645 [ACIAD0580] or ACIAD_RS04060 [ACIAD0879] or ACIAD_RS02660 [ACIAD0583] or ACIAD_RS09640 [ACIAD2101].
- 3-oxooctanoyl-acp + nadph -> 3-hydroxyoctanoyl-acp + nadp in the cytosol. 3oxoacyl-acp reductase (c8:0), encoded by fabG [ACIAD0871].
- 3-hydroxyoctanoyl-acp -> trans-octa-2-enoyl-acp + h2o in the cytosol. 3hydroxyacyl-acp dehydratase (c8:0), encoded by fabZ [ACIAD1381].
- nadh + trans-octa-2-enoyl-acp -> nad + octanoyl-acp in the cytosol. 2enoyl-acp reductase (c8:0), encoded by ACIAD_RS14075 [ACIAD3116].
- octanoyl-acp + malonyl-acp -> 3-oxodecanoyl-acp + acyl carrier protein + co2 in the cytosol. 3oxoacyl-acp synthase (c10:0), encoded by ACIAD_RS02645 [ACIAD0580] or ACIAD_RS04060 [ACIAD0879] or ACIAD_RS02660 [ACIAD0583] or ACIAD_RS09640 [ACIAD2101].
- 3-oxodecanoyl-acp + nadph -> nadp + 3-hydroxydecanoyl-acp in the cytosol. 3oxoacyl-acp reductase (c10:0), encoded by fabG [ACIAD0871].
- 3-hydroxydecanoyl-acp -> trans-dec-2-enoyl-acp + h2o in the cytosol. 3hydroxyacyl-acp dehydratase (c10:0), encoded by fabZ [ACIAD1381].
- trans-dec-2-enoyl-acp + nadh -> decanoyl-acp + nad in the cytosol. 2enoyl-acp reductase (c10:0), encoded by ACIAD_RS14075 [ACIAD3116].
- decanoyl-acp + malonyl-acp -> 3-oxododecanoyl-acp + acyl carrier protein + co2 in the cytosol. 3oxoacyl-acp synthase (c12:0), encoded by ACIAD_RS02645 [ACIAD0580] or ACIAD_RS04060 [ACIAD0879] or ACIAD_RS02660 [ACIAD0583] or ACIAD_RS09640 [ACIAD2101].
- 3-oxododecanoyl-acp + nadph -> nadp + 3-hydroxydodecanoyl-acp in the cytosol. 3oxoacyl-acp reductase (c12:0), encoded by fabG [ACIAD0871].
- 3-hydroxydodecanoyl-acp -> trans-dodec-2-enoyl-acp + h2o in the cytosol. 3hydroxyacyl-acp dehydratase (c12:0), encoded by fabZ [ACIAD1381].
- trans-dodec-2-enoyl-acp + nadh -> dodecanoyl-acp + nad in the cytosol. 2enoyl-acp reductase (c12:0), encoded by ACIAD_RS14075 [ACIAD3116].
- dodecanoyl-acp + h2o -> acyl carrier protein + dodecanoate in the cytosol. acyl-acp hydrolase (c12:0), no gene assigned.
- dodecanoyl-acp + malonyl-acp -> 3-oxotetradecanoyl-acp + acyl carrier protein + co2 in the cytosol. 3oxoacyl-acp synthase (c14:0), encoded by ACIAD_RS02645 [ACIAD0580] or ACIAD_RS04060 [ACIAD0879] or ACIAD_RS02660 [ACIAD0583] or ACIAD_RS09640 [ACIAD2101].
- 3-oxotetradecanoyl-acp + nadph -> nadp + 3-hydroxytetradecanoyl-acp in the cytosol. 3oxoacyl-acp reductase (c14:0), encoded by fabG [ACIAD0871].
- 0.56 3-hydroxydodecanoyl-acp + 0.44 3-hydroxytetradecanoyl-acp <-> 3-hydroxyacyl-acp in the cytosol. generic hydroxyacyl-acp of lps assembly, no gene assigned.
- 3-hydroxytetradecanoyl-acp -> trans-tetradec-2-enoyl-coa + h2o in the cytosol. 3hydroxyacyl-acp dehydratase (c14:0), encoded by fabZ [ACIAD1381].
- nadh + trans-tetradec-2-enoyl-coa -> tetradecanoyl-acp + nad in the cytosol. 2enoyl-acp reductase (c14:0), encoded by ACIAD_RS14075 [ACIAD3116].
- tetradecanoyl-acp + h2o -> acyl carrier protein + tetradecanoate in the cytosol. acyl-acp hydrolase (c14:0), no gene assigned.
- CoA + atp + tetradecanoate -> amp + tetradecanoyl-coa + pyrophosphate in the cytosol. acyl coa transferase (c14:0), encoded by ACIAD_RS08385 [ACIAD1818] or ACIAD_RS01110 [ACIAD0235] or ACIAD_RS07950 [ACIAD1724] or ACIAD_RS09665 [ACIAD2106].
- fad + tetradecanoyl-coa -> trans-tetradec-2-enoyl-acp + fadh2 in the cytosol. acyl-coa dehydrogenase (c14:0), encoded by ACIAD_RS02080 [ACIAD0452] or ACIAD_RS14785 [ACIAD3262] or ACIAD_RS11520 [ACIAD2537] or ACIAD_RS10420 [ACIAD2277] or ACIAD_RS08685 [ACIAD1886] or ACIAD_RS08400 [ACIAD1821] or ACIAD_RS08390 [ACIAD1819] or ACIAD_RS07835 [ACIAD1700] or ACIAD_RS07800 [ACIAD1693] or ACIAD_RS07375 [ACIAD1607] or ACIAD_RS06525 [ACIAD1413] or ACIAD_RS02840 [ACIAD0623] or ACIAD_RS02845 [ACIAD0624] or ACIAD_RS01980 [ACIAD0428] or ACIAD_RS01975 [ACIAD0427] or ACIAD_RS07945 [ACIAD1723] or ACIAD_RS10200 [ACIAD2226] or ACIAD_RS14455 [ACIAD3191] or ACIAD_RS07180 [ACIAD1566].
- trans-tetradec-2-enoyl-acp + h2o -> 3-hydroxytetradecanoyl-coa in the cytosol. enoyl-coa hydratase (c14:0), encoded by ACIAD_RS07795 [ACIAD1692] or ACIAD_RS07960 [ACIAD1726] or ACIAD_RS08395 [ACIAD1820] or ACIAD_RS08435 [ACIAD1829] or ACIAD_RS10750 [ACIAD2351] or ACIAD_RS13895 [ACIAD3073] or ACIAD_RS07385 [ACIAD1609] or fadB [ACIAD0335] or ACIAD_RS07380 [ACIAD1608] or ACIAD_RS07840 [ACIAD1701] or ACIAD_RS07175 [ACIAD1565] or ACIAD_RS11040 [ACIAD2416].
- nad + 3-hydroxytetradecanoyl-coa -> nadh + 3-oxotetradecanoyl-coa in the cytosol. hydroxyacyl-coa dehydrogenase (c14:0), encoded by fadB [ACIAD0335] or ACIAD_RS07175 [ACIAD1565] or ACIAD_RS11040 [ACIAD2416].
- tetradecanoyl-coa + h2o -> CoA + tetradecanoate in the cytosol. acyl-coa thiolase (c14:0), encoded by ACIAD_RS01595 [ACIAD0341] or ACIAD_RS14650 [ACIAD3231] or ACIAD_RS04715 [ACIAD1023].
- tetradecanoyl-acp + malonyl-acp -> 3-oxohexadecanoyl-acp + acyl carrier protein + co2 in the cytosol. 3oxoacyl-acp synthase (c16:0), encoded by ACIAD_RS02645 [ACIAD0580] or ACIAD_RS04060 [ACIAD0879] or ACIAD_RS02660 [ACIAD0583] or ACIAD_RS09640 [ACIAD2101].
- 3-oxohexadecanoyl-acp + nadph -> 3-hydroxyhexadecanoyl-acp + nadp in the cytosol. 3oxoacyl-acp reductase (c16:0), encoded by fabG [ACIAD0871].
- 3-hydroxyhexadecanoyl-acp -> trans-hexadec-2-enoyl-acp + h2o in the cytosol. 3hydroxyacyl-acp dehydratase (c16:0), encoded by fabZ [ACIAD1381].
- nadh + trans-hexadec-2-enoyl-acp -> nad + hexadecanoyl-acp in the cytosol. 2enoyl-acp reductase (c16:0), encoded by ACIAD_RS14075 [ACIAD3116].
- hexadecanoyl-acp + malonyl-acp -> 3-oxooctadecanoyl-acp + acyl carrier protein + co2 in the cytosol. 3oxoacyl-acp synthase (c18:0), encoded by ACIAD_RS02645 [ACIAD0580] or ACIAD_RS04060 [ACIAD0879] or ACIAD_RS02660 [ACIAD0583] or ACIAD_RS09640 [ACIAD2101].
- 3-oxooctadecanoyl-acp + nadph -> 3-hydroxyoctadecanoyl-acp + nadp in the cytosol. 3oxoacyl-acp reductase (c18:0), encoded by fabG [ACIAD0871].
- 3-hydroxyoctadecanoyl-acp -> trans-octadec-2-enoyl-acp + h2o in the cytosol. 3hydroxyacyl-acp dehydratase (c18:0), encoded by fabZ [ACIAD1381].
- nadh + trans-octadec-2-enoyl-acp -> octadenoyl-acp + nad in the cytosol. 2enoyl-acp reductase (c18:0), encoded by ACIAD_RS14075 [ACIAD3116].
- 0.022 tetradecanoyl-acp + 0.052 cis-hexadec-7-enoyl-acp + 0.06 octadenoyl-acp + 0.149 cis-octadec-9-enoyl-acp + 0.717 hexadecanoyl-acp <-> generic acyl-acp in the cytosol. generic acyl-acp of triacylglycerol assembly, no gene assigned.
- generic acyl-glycerol-3-phosphate for triacylglycerols + generic acyl-acp -> generic l-phosphatidate for triacylglycerols + acyl carrier protein in the cytosol. glycerol-3-phosphate acyltransferase, encoded by plsB [ACIAD3232].
- generic acyl-acp + glycerol-3-phosphate -> generic acyl-glycerol-3-phosphate for triacylglycerols + acyl carrier protein in the cytosol. glycerol-3-phosphate acyltransferase, encoded by plsB [ACIAD3232].
- 0.2 cis-hexadec-7-enoyl-acp + 0.1 octadenoyl-acp + 0.6 cis-octadec-9-enoyl-acp + 0.1 hexadecanoyl-acp <-> generic acyl-acp in the cytosol. generic acyl acp of phospholipids assembly, no gene assigned.
- generic acyl-acp + generic acyl-glycerol-3-phosphate for phospholipids -> generic l-phosphatidate for phospholipids + acyl carrier protein in the cytosol. glycerol-3-phosphate acyltransferase, encoded by plsB [ACIAD3232].
- ctp + generic l-phosphatidate for phospholipids <-> pyrophosphate + generic cdp-diacylglycerol in the cytosol. phosphatidate cytidylyltransferase, encoded by ACIAD_RS06340 [ACIAD1375].
- l-serine + generic cdp-diacylglycerol -> cmp + generic l-1-phosphatidyl-serine in the cytosol. phosphatidylserine synthase, encoded by pssA [ACIAD3149].
- generic acyl-acp + glycerol-3-phosphate -> acyl carrier protein + generic acyl-glycerol-3-phosphate for phospholipids in the cytosol. glycerol-3-phosphate acyltransferase, encoded by plsB [ACIAD3232].
- 0.1 octadenoyl-acp + 0.62 dodecanoyl-acp + 0.1 cis-octadec-9-enoyl-acp + 0.18 hexadecanoyl-acp <-> generic acyl-acp in the cytosol. generic acyl acp of lps assembly, no gene assigned.
- kdo2-lipid iva + 2 generic acyl-acp -> 2 acyl carrier protein + kdo2-lipid a in the cytosol. acyl acyltransferase, encoded by ACIAD_RS12000 [ACIAD2638] or lpxL [ACIAD0484].
- generic udp-polysaccharide + kdo2-lipid a -> 3.005 generic lipopolysaccharides (mass) + udp in the cytosol. generic lps assembly, no gene assigned.
- octadenoyl-acp + h2o -> octadenoate + acyl carrier protein in the cytosol. acyl-acp hydrolase (c18:0), no gene assigned.
- octadenoate + CoA + atp -> amp + octadenoyl-coa + pyrophosphate in the cytosol. acyl coa transferase (c18:0), encoded by ACIAD_RS08385 [ACIAD1818] or ACIAD_RS01110 [ACIAD0235] or ACIAD_RS07950 [ACIAD1724] or ACIAD_RS09665 [ACIAD2106].
- octadenoyl-coa + h2o -> octadenoate + CoA in the cytosol. acyl-coa thiolase (c18:0), encoded by ACIAD_RS01595 [ACIAD0341] or ACIAD_RS14650 [ACIAD3231] or ACIAD_RS04715 [ACIAD1023].
- fad + octadenoyl-coa -> trans-octadec-2-enoyl-coa + fadh2 in the cytosol. acyl-coa dehydrogenase (c18:0), encoded by ACIAD_RS02080 [ACIAD0452] or ACIAD_RS14785 [ACIAD3262] or ACIAD_RS11520 [ACIAD2537] or ACIAD_RS10420 [ACIAD2277] or ACIAD_RS08685 [ACIAD1886] or ACIAD_RS08400 [ACIAD1821] or ACIAD_RS08390 [ACIAD1819] or ACIAD_RS07835 [ACIAD1700] or ACIAD_RS07800 [ACIAD1693] or ACIAD_RS07375 [ACIAD1607] or ACIAD_RS06525 [ACIAD1413] or ACIAD_RS02840 [ACIAD0623] or ACIAD_RS02845 [ACIAD0624] or ACIAD_RS01980 [ACIAD0428] or ACIAD_RS01975 [ACIAD0427] or ACIAD_RS07945 [ACIAD1723] or ACIAD_RS10200 [ACIAD2226] or ACIAD_RS14455 [ACIAD3191] or ACIAD_RS07180 [ACIAD1566].
- trans-octadec-2-enoyl-coa + h2o -> 3-hydroxyoctadecanoyl-coa in the cytosol. enoyl-coa hydratase (c18:0), encoded by ACIAD_RS07795 [ACIAD1692] or ACIAD_RS07960 [ACIAD1726] or ACIAD_RS08395 [ACIAD1820] or ACIAD_RS08435 [ACIAD1829] or ACIAD_RS10750 [ACIAD2351] or ACIAD_RS13895 [ACIAD3073] or ACIAD_RS07385 [ACIAD1609] or fadB [ACIAD0335] or ACIAD_RS07380 [ACIAD1608] or ACIAD_RS07840 [ACIAD1701] or ACIAD_RS07175 [ACIAD1565] or ACIAD_RS11040 [ACIAD2416].
- 3-hydroxyoctadecanoyl-coa + nad -> 3-oxooctadecanoyl-coa + nadh in the cytosol. hydroxyacyl-coa dehydrogenase (c18:0), encoded by fadB [ACIAD0335] or ACIAD_RS07175 [ACIAD1565] or ACIAD_RS11040 [ACIAD2416].
- hexadecanoyl-acp + h2o -> hexadecanoate + acyl carrier protein in the cytosol. acyl-acp hydrolase (c16:0), no gene assigned.
- trans-dodec-2-enoyl-acp <-> cis-dodec-3-enoyl-acp in the cytosol. 2enoyl-acp isomerase (c12:0), no gene assigned.
- cis-dodec-3-enoyl-acp + malonyl-acp -> cis-3-oxotetradec-4-enoyl-acp + acyl carrier protein + co2 in the cytosol. 3oxoacyl-acp synthase (c14:1(c5)), encoded by ACIAD_RS02645 [ACIAD0580] or ACIAD_RS04060 [ACIAD0879] or ACIAD_RS02660 [ACIAD0583] or ACIAD_RS09640 [ACIAD2101].
- cis-3-oxotetradec-4-enoyl-acp + nadph -> cis-3-hydroxytetradec-4-enoyl-acp + nadp in the cytosol. 3oxoacyl-acp reductase (c14:1(c5)), encoded by fabG [ACIAD0871].
- cis-3-hydroxytetradec-4-enoyl-acp -> trans,cis-tetradec-2,4-enoyl-acp + h2o in the cytosol. 3hydroxyacyl-acp dehydratase (c14:1(c5)), encoded by fabZ [ACIAD1381].
- trans,cis-tetradec-2,4-enoyl-acp + nadh -> nad + cis-tetradec-4-enoyl-acp in the cytosol. 2enoyl-acp reductase (c14:1(c5)), encoded by ACIAD_RS14075 [ACIAD3116].
- cis-tetradec-4-enoyl-acp + malonyl-acp -> acyl carrier protein + co2 + cis-3-oxohexadec-7-enoyl-acp in the cytosol. 3oxoacyl-acp synthase (c16:1(c7)), encoded by ACIAD_RS02645 [ACIAD0580] or ACIAD_RS04060 [ACIAD0879] or ACIAD_RS02660 [ACIAD0583] or ACIAD_RS09640 [ACIAD2101].
- cis-3-oxohexadec-7-enoyl-acp + nadph -> cis-3-hydroxyhexadec-7-enoyl-acp + nadp in the cytosol. 3oxoacyl-acp reductase (c16:1(c7)), encoded by fabG [ACIAD0871].
- cis-3-hydroxyhexadec-7-enoyl-acp -> trans,cis-hexadec-2,7-enoyl-acp + h2o in the cytosol. 3hydroxyacyl-acp dehydratase (c16:1(c7)), encoded by fabZ [ACIAD1381].
- nadh + trans,cis-hexadec-2,7-enoyl-acp -> cis-hexadec-7-enoyl-acp + nad in the cytosol. 2enoyl-acp reductase (c16:1(c7)), encoded by ACIAD_RS14075 [ACIAD3116].
- cis-hexadec-7-enoyl-acp + h2o -> cis-hexadec-7-enoate + acyl carrier protein in the cytosol. acyl-acp hydrolase (c16:1(c7)), no gene assigned.
- cis-hexadec-7-enoyl-acp + malonyl-acp -> cis-3-oxooctadec-9-enoyl-acp + acyl carrier protein + co2 in the cytosol. 3oxoacyl-acp synthase (c18:1(c9)), encoded by ACIAD_RS02645 [ACIAD0580] or ACIAD_RS04060 [ACIAD0879] or ACIAD_RS02660 [ACIAD0583] or ACIAD_RS09640 [ACIAD2101].
- cis-3-oxooctadec-9-enoyl-acp + nadph -> cis-3-hydroxyoctadec-9-enoyl-acp + nadp in the cytosol. 3oxoacyl-acp reductase (c18:1(c9)), encoded by fabG [ACIAD0871].
- cis-3-hydroxyoctadec-9-enoyl-acp -> trans,cis-octadec-2,9-enoyl-acp + h2o in the cytosol. 3hydroxyacyl-acp dehydratase (c18:1(c9)), encoded by fabZ [ACIAD1381].
- trans,cis-octadec-2,9-enoyl-acp + nadh -> cis-octadec-9-enoyl-acp + nad in the cytosol. 2enoyl-acp reductase (c18:1(c9)), encoded by ACIAD_RS14075 [ACIAD3116].
- cis-octadec-9-enoyl-acp + h2o -> cis-octadec-9-enoate + acyl carrier protein in the cytosol. acyl-acp hydrolase (c18:1(c9)), no gene assigned.
- cis-octadec-9-enoate + CoA + atp -> amp + pyrophosphate + cis-octadec-9-enoyl-coa in the cytosol. acyl coa transferase (c18:1(c9)), encoded by ACIAD_RS08385 [ACIAD1818] or ACIAD_RS01110 [ACIAD0235] or ACIAD_RS07950 [ACIAD1724] or ACIAD_RS09665 [ACIAD2106].
- cis-octadec-9-enoyl-coa + nadph <-> nadp + CoA + cis-octadec-9-enal in the cytosol. fatty acyl-coa reductase (c18:1(c9)), encoded by ACIAD_RS15310 [ACIAD3383].
- cis-octadec-9-enal + nadh <-> nad + cis-octadec-9-enol in the cytosol. long chain aldehyde reductase (c18:1(c9)), no gene assigned.
- cis-octadec-9-enoyl-coa + h2o -> cis-octadec-9-enoate + CoA in the cytosol. acyl-coa thiolase (c18:1(c9)), encoded by ACIAD_RS01595 [ACIAD0341] or ACIAD_RS14650 [ACIAD3231] or ACIAD_RS04715 [ACIAD1023].
- fad + cis-octadec-9-enoyl-coa -> trans,cis-octadec-2,9-enoyl-coa + fadh2 in the cytosol. acyl-coa dehydrogenase (c18:1(c9)), encoded by ACIAD_RS02080 [ACIAD0452] or ACIAD_RS14785 [ACIAD3262] or ACIAD_RS11520 [ACIAD2537] or ACIAD_RS10420 [ACIAD2277] or ACIAD_RS08685 [ACIAD1886] or ACIAD_RS08400 [ACIAD1821] or ACIAD_RS08390 [ACIAD1819] or ACIAD_RS07835 [ACIAD1700] or ACIAD_RS07800 [ACIAD1693] or ACIAD_RS07375 [ACIAD1607] or ACIAD_RS06525 [ACIAD1413] or ACIAD_RS02840 [ACIAD0623] or ACIAD_RS02845 [ACIAD0624] or ACIAD_RS01980 [ACIAD0428] or ACIAD_RS01975 [ACIAD0427] or ACIAD_RS07945 [ACIAD1723] or ACIAD_RS10200 [ACIAD2226] or ACIAD_RS14455 [ACIAD3191] or ACIAD_RS07180 [ACIAD1566].
- trans,cis-octadec-2,9-enoyl-coa + h2o -> cis-3-hydroxyoctadec-9-enoyl-coa in the cytosol. enoyl-coa hydratase (c18:1(c9)), encoded by ACIAD_RS07795 [ACIAD1692] or ACIAD_RS07960 [ACIAD1726] or ACIAD_RS08395 [ACIAD1820] or ACIAD_RS08435 [ACIAD1829] or ACIAD_RS10750 [ACIAD2351] or ACIAD_RS13895 [ACIAD3073] or ACIAD_RS07385 [ACIAD1609] or fadB [ACIAD0335] or ACIAD_RS07380 [ACIAD1608] or ACIAD_RS07840 [ACIAD1701] or ACIAD_RS07175 [ACIAD1565] or ACIAD_RS11040 [ACIAD2416].
- cis-3-hydroxyoctadec-9-enoyl-coa + nad -> cis-3-oxooctadec-9-enoyl-coa + nadh in the cytosol. hydroxyacyl-coa dehydrogenase (c18:1(c9)), encoded by fadB [ACIAD0335] or ACIAD_RS07175 [ACIAD1565] or ACIAD_RS11040 [ACIAD2416].
- 3-carboxy-3-hydroxy-isocaproate <-> 2-d-threo-hydroxy-3-carboxy-isocaproate in the cytosol. 3-isopropylmalate dehydratase, encoded by leuD [ACIAD0466] and leuC [ACIAD0463].
- 2-d-threo-hydroxy-3-carboxy-isocaproate + nad -> 2-keto-4-methyl-pentanoate + nadh + co2 in the cytosol. 3-isopropylmalate dehydrogenase, encoded by leuB [ACIAD0469].
- o2 + octane + nadh -> nad + h2o + octanol in the cytosol. octane-1 monooxygenase, encoded by ACIAD_RS06515 [ACIAD1411] and rubB [ACIAD1065].
- 1.66 gdp-mannose + 1.67 udp-d-glucose + 1.67 dtdp-rhamnose -> generic udp-polysaccharide + 1.66 gdp + 0.67 udp + 1.67 dtdp in the cytosol. generic udp-polysaccharide of lps assembly, no gene assigned.
- generic udp-polysaccharide -> udp + 0.8 generic free polysaccharide (mass) in the cytosol. generic free polysaccharides synthesis, no gene assigned.
- oxidized thioredoxin + nadph <-> nadp + reduced thioredoxin in the cytosol. thioredoxin reductase (nadph), encoded by trxB [ACIAD0890].
- 6-carboxyhex-2-enoyl-coa + h2o -> 3-hydroxypimeloyl-coa in the cytosol. dicarboxylate enoyl-coa hydratase (c7:0), encoded by ACIAD_RS07795 [ACIAD1692].
- CoA + pentanoate + atp -> amp + pentanoyl-coa + pyrophosphate in the cytosol. acyl coa transferase (c5:0), encoded by ACIAD_RS08385 [ACIAD1818] or ACIAD_RS01110 [ACIAD0235] or ACIAD_RS07950 [ACIAD1724] or ACIAD_RS09665 [ACIAD2106].
- fad + pentanoyl-coa -> trans-pent-2-enoyl-coa + fadh2 in the cytosol. acyl-coa dehydrogenase (c5:0), encoded by ACIAD_RS02080 [ACIAD0452] or ACIAD_RS14785 [ACIAD3262] or ACIAD_RS11520 [ACIAD2537] or ACIAD_RS10420 [ACIAD2277] or ACIAD_RS08685 [ACIAD1886] or ACIAD_RS08400 [ACIAD1821] or ACIAD_RS08390 [ACIAD1819] or ACIAD_RS07835 [ACIAD1700] or ACIAD_RS07800 [ACIAD1693] or ACIAD_RS07375 [ACIAD1607] or ACIAD_RS06525 [ACIAD1413] or ACIAD_RS02840 [ACIAD0623] or ACIAD_RS02845 [ACIAD0624] or ACIAD_RS01980 [ACIAD0428] or ACIAD_RS01975 [ACIAD0427] or ACIAD_RS07945 [ACIAD1723] or ACIAD_RS10200 [ACIAD2226] or ACIAD_RS14455 [ACIAD3191] or ACIAD_RS07180 [ACIAD1566].
- trans-pent-2-enoyl-coa + h2o -> 3-hydroxypentanoyl-coa in the cytosol. enoyl-coa hydratase (c5:0), encoded by ACIAD_RS07795 [ACIAD1692] or ACIAD_RS07960 [ACIAD1726] or ACIAD_RS08395 [ACIAD1820] or ACIAD_RS08435 [ACIAD1829] or ACIAD_RS10750 [ACIAD2351] or ACIAD_RS13895 [ACIAD3073] or ACIAD_RS07385 [ACIAD1609] or fadB [ACIAD0335] or ACIAD_RS07380 [ACIAD1608] or ACIAD_RS07840 [ACIAD1701] or ACIAD_RS07175 [ACIAD1565] or ACIAD_RS11040 [ACIAD2416].
- 3-hydroxypentanoyl-coa + nad -> nadh + 3-oxopentanoyl-coa in the cytosol. hydroxyacyl-coa dehydrogenase (c5:0), encoded by fadB [ACIAD0335] or ACIAD_RS07175 [ACIAD1565] or ACIAD_RS11040 [ACIAD2416].
- malonate -> co2 + acetate in the cytosol. malonate decarboxylase, encoded by mdcE [ACIAD1757] and mdcD [ACIAD1756] and ACIAD_RS08090 [ACIAD1755] and mdcA [ACIAD1753] and ACIAD_RS08085 [ACIAD1754] and ACIAD_RS08105 [ACIAD1758] and mdcH [ACIAD1759].
- co2 + h2o <-> hco3- + h+ in the cytosol. dissolution of carbon dioxide, encoded by SPONT.
- aminoacetaldehyde + nad + h2o <-> glycine + nadh in the cytosol. aminoacetaldehyde dehydrogenase, encoded by exaC [ACIAD2018] or tgnC [ACIAD2542].
- nadh + tetrahydropteroyltri-l-glutamate + l-serine <-> glycine + 5-methyltetrahydropteroyltri-l-glutamate + nad + h2o in the cytosol. 5-methyltetrahydropteroyltri-l-glutamate synthesis, encoded by glyA [ACIAD2255] and metF [ACIAD2283].
- dump + h2o -> phosphate + deoxyuridine in the cytosol. dump nucleotidase, encoded by ACIAD_RS00065 [ACIAD0015] or surE [ACIAD1227].
- ribose-5-phosphate + uracil -> pseudouridine 5'-phosphate + h2o in the cytosol. pseudouridylate synthase, encoded by truA [ACIAD0474] or ACIAD_RS03280 [ACIAD0715] or rluD [ACIAD2897] or truB [ACIAD3307] or rluB [ACIAD0861] or ACIAD_RS05465 [ACIAD1189] or ACIAD_RS05535 [ACIAD1203] or ACIAD_RS10875 [ACIAD2377] or ACIAD_RS10890 [ACIAD2380] or ACIAD_RS02035 [ACIAD0442].
- benzylacetate + h2o -> benzyl alcohol + acetate in the cytosol. benzylacetate esterase, encoded by areA [ACIAD1428].
- tricarballylate + ubiquinone(40) -> cis-aconitate + ubiquinol(40) in the cytosol. tricarballylate dehydrogenase, encoded by tcuA [ACIAD1537] and tcuB [ACIAD1536].
- ethylsalicylate + h2o -> salicylate + ethanol in the cytosol. ethylsalicylate esterase, encoded by ACIAD_RS06590 [ACIAD1426].
- malate + ubiquinone(40) -> oxaloacetate + ubiquinol(40) in the cytosol. malate dehydrogenase (acceptor), encoded by mqo [ACIAD1007].
- nad + h2o + benzaldehyde <-> benzoate + nadh in the cytosol. benzaldehyde dehydrogenase (nad+), encoded by areC [ACIAD1430] or ACIAD_RS07955 [ACIAD1725].
- benzoate + o2 + nadh -> cis-1,2-dihydroxybenzoate + nad in the cytosol. benzoate 1,2-dioxygenase, encoded by benA [ACIAD1436] and benB [ACIAD1437] and benC [ACIAD1438].
- nad + cis-1,2-dihydroxybenzoate -> nadh + co2 + catechol in the cytosol. cis-1,2-dihydroxycyclohexa-3,5-diene-1-carboxylate dehydrogenase, encoded by benD [ACIAD1439].
- o2 + catechol -> cis,cis-muconate in the cytosol. catechol 1,2-dioxygenase, encoded by catA [ACIAD1442].
- sorbate + CoA + atp -> amp + trans,trans-hex-2,4-enoyl-coa + pyrophosphate in the cytosol. acyl coa transferase (c6:2(c2,c4)), encoded by ACIAD_RS08385 [ACIAD1818] or ACIAD_RS01110 [ACIAD0235] or ACIAD_RS07950 [ACIAD1724] or ACIAD_RS09665 [ACIAD2106].
- trans,trans-hex-2,4-enoyl-coa + h2o -> trans-3-hydroxyhex-4-enoyl-coa in the cytosol. enoyl-coa hydratase (c6:1(c4)), encoded by ACIAD_RS07795 [ACIAD1692] or ACIAD_RS07960 [ACIAD1726] or ACIAD_RS08395 [ACIAD1820] or ACIAD_RS08435 [ACIAD1829] or ACIAD_RS10750 [ACIAD2351] or ACIAD_RS13895 [ACIAD3073] or ACIAD_RS07385 [ACIAD1609] or fadB [ACIAD0335] or ACIAD_RS07380 [ACIAD1608] or ACIAD_RS07840 [ACIAD1701] or ACIAD_RS07175 [ACIAD1565] or ACIAD_RS11040 [ACIAD2416].
- trans-3-hydroxyhex-4-enoyl-coa + nad -> nadh + trans-3-oxohex-4-enoyl-coa in the cytosol. hydroxyacyl-coa dehydrogenase (c6:1(c4)), encoded by fadB [ACIAD0335] or ACIAD_RS07175 [ACIAD1565] or ACIAD_RS11040 [ACIAD2416].
- ubiquinone(40) + fadh2 -> fad + ubiquinol(40) in the cytosol. fad oxidation, no gene assigned.
- phenyl sulfate + h2o -> so42- + phenol in the cytosol. phenylsulfatase, encoded by ACIAD_RS07335 [ACIAD1598].
- h2o + glutaconyl-coa -> 4-carboxy-3-hydroxybutanoyl-coa in the cytosol. dicarboxylate enoyl-coa hydratase (c5:0), encoded by ACIAD_RS07795 [ACIAD1692].
- 4-carboxy-3-hydroxybutanoyl-coa + nad -> nadh + 4-carboxy-3-oxobutanoyl-coa in the cytosol. dicarboxylate hydroxyacyl-coa dehydrogenase (c5:0), encoded by ACIAD_RS07785 [ACIAD1690].
- datp + h2o -> pyrophosphate + damp in the cytosol. datp pyrophosphorylase, encoded by mazG [ACIAD3065].
- damp + h2o -> phosphate + deoxyadenosine in the cytosol. damp nucleotidase, encoded by ACIAD_RS00065 [ACIAD0015] or surE [ACIAD1227].
- damp + atp <-> dadp + adp in the cytosol. (deoxy)adenylate kinase, encoded by adk [ACIAD1105].
- nad + 3-hydroxy-isobutyrate <-> nadh + methylmalonate-semialdehyde in the cytosol. 3-hydroxyisobutyrate dehydrogenase, encoded by ACIAD_RS00170 [ACIAD0032] or ACIAD_RS10595 [ACIAD2316] or mmsB [ACIAD1605] or ACIAD_RS13900 [ACIAD3074].
- o2 + fmnh2 + ethane sulfonate -> fmn + so3-2 + acetaldehyde + h2o in the cytosol. ethane sulfonate monooxygenase, encoded by ssuD [ACIAD0036] or ACIAD_RS06940 [ACIAD1505] or ACIAD_RS06995 [ACIAD1518] or ACIAD_RS07040 [ACIAD1527] or ACIAD_RS07075 [ACIAD1535] or sfnG [ACIAD3471].
- trans, trans-farnesyl diphosphate + 5 delta3-isopentenyl-pp -> octaprenyl diphosphate + 5 pyrophosphate in the cytosol. octaprenyl pyrophosphate synthase, encoded by sdsA [ACIAD2940].
- 3,4-dihydroxyphenylpropionate + atp + CoA -> 3,4-dihydroxyphenylpropionyl-coa + pyrophosphate + amp in the cytosol. 3,4-dihydroxyphenylpropionate coa ligase, encoded by ACIAD_RS07950 [ACIAD1724].
- 3,4-dihydroxyphenylpropionyl-coa + fad <-> caffeoyl-coa + fadh2 in the cytosol. 3,4-dihydroxyphenylpropionyl-coa dehydrogenase, encoded by ACIAD_RS07945 [ACIAD1723].
- caffeoyl-coa + h2o <-> 3,4-dihydroxyphenyl-beta-hydroxypropionyl-coa in the cytosol. caffeoyl-coa lyase, encoded by ACIAD_RS07960 [ACIAD1726].
- CoA + sebacate + atp -> 9-carboxynonanoyl-coa + amp + pyrophosphate in the cytosol. dicarboxylate acyl coa transferase (c10:0), encoded by ACIAD_RS07810 [ACIAD1695] and ACIAD_RS07815 [ACIAD1696].
- fad + 9-carboxynonanoyl-coa -> trans-9-carboxynon-2-enoyl-coa + fadh2 in the cytosol. dicarboxylate acyl-coa dehydrogenase (c10:0), encoded by ACIAD_RS07800 [ACIAD1693].
- trans-9-carboxynon-2-enoyl-coa + h2o -> 9-carboxy-3-hydroxynonanoyl-coa in the cytosol. dicarboxylate enoyl-coa hydratase (c10:0), encoded by ACIAD_RS07795 [ACIAD1692].
- 9-carboxy-3-hydroxynonanoyl-coa + nad -> 9-carboxy-3-oxononanoyl-coa + nadh in the cytosol. dicarboxylate hydroxyacyl-coa dehydrogenase (c10:0), encoded by ACIAD_RS07785 [ACIAD1690].
- no3- + ubiquinol(40) -> no2- + ubiquinone(40) + h2o in the cytosol. nitrate reductase, encoded by ACIAD_RS08790 [ACIAD1908] and nirD [ACIAD1909].
- no2- + 5 h+ + 3 nadh -> nh4+ + 3 nad + 2 h2o in the cytosol. nitrite reductase (nad(p)h), encoded by nirD [ACIAD1909] and nirB [ACIAD1910].
- adipate + CoA + atp -> 5-carboxypentanoyl-coa + amp + pyrophosphate in the cytosol. dicarboxylate acyl coa transferase (c6:0), encoded by ACIAD_RS07810 [ACIAD1695] and ACIAD_RS07815 [ACIAD1696].
- hypoxanthine + nad + h2o <-> xanthine + nadh in the cytosol. hypoxanthine dehydrogenase, encoded by xdhC [ACIAD2466] and xdhB [ACIAD2467] and xdhA [ACIAD2468].
- d-glucosamine-6-phosphate <-> glucosamine-1p in the cytosol. phosphoglucosamine mutase, encoded by glmM [ACIAD3502].
- h+ + nadh + ubiquinone(40) -> ubiquinol(40) + nad in the cytosol. nadh dehydrogenase, encoded by ACIAD_RS16420 [ACIAD3633].
- gtp + h2o -> pyrophosphate + gmp in the cytosol. gtp pyrophosphorylase, encoded by mazG [ACIAD3065].
- pqq + beta-d-glucose -> glucono-delta-lactone + pqqh2 in the periplasm. glucose dehydrogenase [pyrroloquinoline-quinone], encoded by ACIAD_RS13470 [ACIAD2983].
- pqqh2 -> pqq in the periplasm. pyrroloquinoline-quinone oxidation, no gene assigned.
- 2 l-glutamate + 2 atp + thf -> 2 phosphate + tetrahydropteroyltri-l-glutamate + 2 adp in the cytosol. folylpolyglutamate synthase, encoded by folC [ACIAD0644].
- 0.01 charged tryptophan trna + 0.05 charged isoleucine trna + 0.05 charged lysine trna + 0.01 charged histidine trna + 0.02 charged methionine trna + 0.04 charged glutamine trna + 0.04 charged proline trna + 0.08 charged valine trna + 0.02 charged phenylalanine trna + 0.02 charged tyrosine trna + 0.04 charged aspartate trna + 0.03 charged arginine trna + 0.04 charged serine trna + 0.13 charged alanine trna + 0.05 charged threonine trna + 0.2 charged glycine trna + 4.2 atp + 0.04 charged asparagine trna + 0.02 charged cysteine trna + 0.04 charged glutamate trna + 0.07 charged leucine trna -> 4.2 phosphate + 0.2 glycine trna + 0.04 glutamate trna + 0.04 asparagine trna + 0.02 cysteine trna + 0.07 leucine-trna + 0.01 tryptophan trna + 0.05 isoleucine trna + 0.05 lysine trna + 0.01 histidine trna + 0.04 glutamine trna + 0.04 proline trna + 0.08 valine trna + 0.02 methionine trna + 0.02 phenylalanine trna + 0.02 tyrosine trna + 0.04 aspartate trna + 0.0988 generic protein (mass) + 0.03 arginine trna + 0.04 serine trna + 4.2 adp + 0.13 alanine trna + 0.05 threonine trna in the cytosol. protein synthesis reaction, no gene assigned.
- asparagine trna + l-aspartate + atp -> l-aspartyl-trna(asn) + amp + pyrophosphate in the cytosol. aspartate--trna(asn) ligase, encoded by aspS [ACIAD0609].
- l-aspartyl-trna(asn) + l-glutamine + atp -> phosphate + l-glutamate + adp + charged asparagine trna in the cytosol. asparaginyl-trna synthetase (glutamine-hydrolyzing), encoded by gatB [ACIAD0822] and gatA [ACIAD0823] and gatC [ACIAD0824].